Aflatoxin and the Etiology of Liver Cancer and Its Implications for Guatemala
Aflatoxin and the Etiology of Liver Cancer and Its Implications for Guatemala. John D. Groopman, et al. World Mycotoxin J. ;14(3):305-317. PMC8797158, F3

Metabolic pathway for the activation of aflatoxin B1 to derivatives that have been used for biomarker development.
